Organisms with evidence: Arabidopsis thaliana, Pisum sativum
Source: PlantCyc 17.0

Steps:
1. stachyose + galactinol => verbascose + myo-inositol (EC 2.4.1)
   enzyme: verbascose synthase [Pisum sativum], encoded by STS1; evidence: PMID 11675396. Note: A stachyose synthase (STS) was purified to homogeneity (619-fold) from developing seeds of pea (Pisum sativum). The protein cross-reacted with polyclonal antibodies raised against the Adzuki bean galactosylononitol synthase / stachyose synthase. In addition to its stachyose synthase activity, the protein was consistently associated with verbascose synthase activity throughout the purification procedure. Several substrates were tested with the purified enzyme, of which raffinose, stachyose, D-pinitol, D-ononitol, and sequoyitol were effectively utilized. D-galactosylononitol, the galactosylated product of D-ononitol could in turn be used as galactosyl donor in the reaction when raffinose and stachyose were used as acceptor substrates. Interestingly, the incubation of verbascose and galactinol led to the formation of a compound which was postulated, based on its retention time, to be ajugose, although the lack of standard prevented the confirmation of this hypothesis. It was also shown that the enzyme could hydrolyze terminal galactose residues from its substrate, albeit at a rate less efficient than that of the galactosyltransferase reaction. Incidentally, the enzyme was unable to transfer galactose to sucrose. In a subsequent report, the gene encoding the STS enzyme was cloned and recombinantly expressed in insect cells.
   enzyme: verbascose synthase [Arabidopsis thaliana], encoded by SIP1 (AT5G40390). Note: This protein has sequence similarities with other raffinose synthases (EC 3.4.1.82), however a mutant with a T-DNA insertion in the gene coding for this protein was shown to have its levels of verbascose decreased (along with mannitol and sucrose) whereas raffinose and stachyose levels were normal. This observation led the authors to speculate that the enzyme might, in fact, catalyze the formation of verbascose.
2. verbascose + galactinol => ajugose + myo-inositol (EC 2.4.1)
   enzyme: ajugose synthase [Pisum sativum], encoded by STS1; evidence: PMID 11675396. Note: A stachyose synthase (STS) was purified to homogeneity (619-fold) from developing seeds of pea (Pisum sativum). The protein cross-reacted with polyclonal antibodies raised against the Adzuki bean galactosylononitol synthase / stachyose synthase. In addition to its stachyose synthase activity, the protein was consistently associated with verbascose synthase activity throughout the purification procedure. Several substrates were tested with the purified enzyme, of which raffinose, stachyose, D-pinitol, D-ononitol, and sequoyitol were effectively utilized. D-galactosylononitol, the galactosylated product of D-ononitol could in turn be used as galactosyl donor in the reaction when raffinose and stachyose were used as acceptor substrates. Interestingly, the incubation of verbascose and galactinol led to the formation of a compound which was postulated, based on its retention time, to be ajugose, although the lack of standard prevented the confirmation of this hypothesis. It was also shown that the enzyme could hydrolyze terminal galactose residues from its substrate, albeit at a rate less efficient than that of the galactosyltransferase reaction. Incidentally, the enzyme was unable to transfer galactose to sucrose. In a subsequent report, the gene encoding the STS enzyme was cloned and recombinantly expressed in insect cells.

Genes (2): STS1, SIP1

This is the pathway ajugose biosynthesis I (galactinol-dependent)

Identifier: PWY-5342
Pathway class: Glycan Pathways; Oligosaccharide Biosynthesis
Linked pathways: stachyose -> stachyose biosynthesis
Expected taxonomic range: Fabaceae
References: PMID 11675396, 12244450

Summary:
General Information: verbascose and ajugose are two members of the so-called 'raffinose series' of sucrosyl oligosaccharides (also known as raffinose family oligosaccharides, RFOs). Sucrosyl oligosaccharides represent a large portion of primary oligosaccharides in plants (defined as oligosaccharides synthesized by the action of a glycosyl transferase that mediates the transfer of a glycopyranosyl residue to either the glucopyranosyl or fructofuranosyl moiety of sucrose. They are differentiated from secondary oligosaccharides which are generated by the hydrolysis of higher oligosaccharides, polysaccharides or heterosides. For review, see ). Members of the raffinose series occur at least in traces in each plant family; it is one of the most widespread sucrosyl oligosaccharide series in flowering plants and might even be ubiquitous (see for review). This series comprises raffinose, stachyose, verbascose,ajugose as well as several other compounds with a higher degree of polymerization (DP; the highest is a nonasaccharide; none of these higher-DP oligosaccharides in the series have not yet been named). The sugars of this series consist of α1,6-linked chains of D-galactose attached to the 6-glucosyl position of sucrose. They are synthesized in leaves, roots and tubers. Raffinose and stachyose are the two most commonly found oligosaccharides of this series (see stachyose biosynthesis). However, higher RFOs with DP are also found in certain species such as the frost-hardy Ajuga reptans, in which both short-chain and long-chain RFOs are present and have been speculated to act as antifreeze or antisalt agents [PMID 12232288, 12228647, 12223871, 10758476]. The biosynthesis of higher-DP RFOs appears to occurs via two routes: one is dependent on galactinol, and requires enzymes similar to that of the stachyose biosynthesis pathway (this pathway), the other does not appear to require galactinol (see ajugose biosynthesis II (galactinol-independent)). Enzymes of the pathway: A single enzyme has been described that can catalyze both polymerization steps of this pathway. This enzyme, galactinol:raffinose galactosyltransferase, catalyzes the chain elongation of RFOs by transferring the α-galactosyl residue of galactinol to RFO molecules. The enzyme appears to be primarily a stachyose synthase catalyzing the galactosylation of raffinose into stachyose. However, it was shown to also use stachyose and verbascose as substrates. General Information: Verbascose and ajugose are two members of the so-called 'raffinose series' of sucrosyl oligosaccharides (also known as raffinose family oligosaccharides, RFOs). Sucrosyl oligosaccharides represent a large portion of primary oligosaccharides in plants (defined as oligosaccharides synthesized by the action of a glycosyl transferase that mediates the transfer of a glycopyranosyl residue to either the glucopyranosyl or fructofuranosyl moiety of sucrose. They are differentiated from secondary oligosaccharides which are generated by the hydrolysis of higher oligosaccharides, polysaccharides or heterosides. For review, see ). Members of the raffinose series occur at least in traces in each plant family; it is one of the most widespread sucrosyl oligosaccharide series in flowering plants and might even be ubiquitous (see for review). This series comprises raffinose, stachyose, verbascose,ajugose as well as several other compounds with a higher degree of polymerization (DP; the highest is a nonasaccharide; none of these higher-DP oligosaccharides in the series have not yet been named). The sugars of this series consist of α1,6-linked chains of D-galactose attached to the 6-glucosyl position of sucrose. They are synthesized in leaves, roots and tubers. Raffinose and stachyose are the two most commonly found oligosaccharides of this series (see stachyose biosynthesis). However, higher RFOs with DP are also found in certain species such as the frost-hardy Ajuga reptans, in which both short-chain and long-chain RFOs are present and have been speculated to act as antifreeze or antisalt agents [PMID 12232288, 12228647, 12223871, 10758476]. The biosynthesis of higher-DP RFOs appears to occurs via two routes: one is dependent on galactinol, and requires enzymes similar to that of the stachyose biosynthesis pathway (this pathway), the other does not appear to require galactinol. Enzymes of the pathway: A single enzyme has been described that can catalyze both polymerization steps of this pathway. This enzyme, galactinol:raffinose galactosyltransferase, catalyzes the chain elongation of RFOs by transferring the α-galactosyl residue of galactinol to RFO molecules. The enzyme appears to be primarily a stachyose synthase catalyzing the galactosylation of raffinose into stachyose. However, it was shown to also use stachyose and verbascose as substrates. Comment for AraCyc: Although the presence of verbascose has been confirmed in Arabidopsis, that of ajugose remains uncertain.
